Equation: (S)-ureidoglycolate + H2O + 2 H(+) = glyoxylate + 2 NH4(+) + CO2
Left side:
- (S)-ureidoglycolate [(−)-ureidoglycolate]: CHEBI:57296; formula C3H5N2O4, charge -1; SMILES NC(=O)N[C@@H](O)C(=O)[O-]
- H2O [water]: CHEBI:15377; formula H2O, charge 0; SMILES O
- 2 x H(+) [hydron]: CHEBI:15378; formula H, charge 1; SMILES [H+]
Right side:
- glyoxylate: CHEBI:36655; formula C2HO3, charge -1; SMILES O=CC(=O)[O-]
- CO2 [carbon dioxide]: CHEBI:16526; formula CO2, charge 0; SMILES O=C=O
- 2 x NH4(+) [ammonium]: CHEBI:28938; formula H4N, charge 1; SMILES [NH4+]
Reaction SMILES (left to right): NC(=O)N[C@@H](O)C(=O)[O-].[H]O[H].[H+].[H+]>>[H]C(=O)C(=O)[O-].[H][N+]([H])([H])[H].[H][N+]([H])([H])[H].O=C=O
Status: approved, chemically balanced.

Enzymes curated in Swiss-Prot (2 proteins, 2 organisms):
- Arabidopsis thaliana (Mouse-ear cress): UAH (Q8VXY9; experimental; PMID:19935661, PMID:25020232)
- Oryza sativa subsp. japonica (Rice): UAH (Q2QMN7; experimental; PMID:23940254)

Literature: PMID:16666035, PMID:1910298, PMID:19935661

Enzyme classification: EC 3.5.1.116, ureidoglycolate amidohydrolase
Gene Ontology function: GO:0004848 ureidoglycolate hydrolase activity
Cross-references: MetaCyc UREIDOGLYCOLATE-HYDROLASE-RXN; KEGG R00469
Rhea entry RHEA:19809.
